A glycan

[Properties]
Mass: 312.3
Composition: (D/LApi)1 (Glc)1

This glycan is (D/LApi)1 (Glc)1.
KEGG glycan G09780

[Cross-references]
CCSD
:
42369
